FEM1A: pathway-derived functional interactions
Reactome functional interaction network. Organism: Homo sapiens.

FEM1A is acted on by [catalysis] COPS2, COPS3, COPS4, COPS5, COPS6, COPS7A, COPS7B, COPS8, GPS1.
FEM1A is acted on by [expression control] ETS1.
FEM1A is functionally linked, without direction, to [same complex, shared input] CAND1, CCDC22, COMMD1, NEDD8, UBE2M.
FEM1A is functionally linked, without direction, to [same complex] CUL2, ELOB, ELOC, RBX1.